BI 6
Rattus norvegicus, Comparative Toxicogenomics Database, MeSH C118647

Interactions in context:
- BI 6 inhibits the reaction [Sarin results in decreased activity of ACHE protein] (PMID 16025528)
